myh9a (ZFIN:ZDB-GENE-030131-5870)
Organism: Danio rerio
Type: Gene Ontology causal activity model

Annotated activities:
- myh9a acts causally upstream of or within glomerular basement membrane development [mutant phenotype: PMID 21849970]
- myh9a acts causally upstream of or within glomerular filtration [mutant phenotype: PMID 26147622]
- myh9a acts causally upstream of or within podocyte development [mutant phenotype: PMID 21849970]
- myh9a acts causally upstream of or within glomerular capillary formation [mutant phenotype: PMID 21849970]
- myh9a acts causally upstream of or within glomerulus development [mutant phenotype: PMID 26147622]